Endosome Dysregulation in Down Syndrome: A Potential Contributor to Alzheimer Disease Pathology
Endosome Dysregulation in Down Syndrome: A Potential Contributor to Alzheimer Disease Pathology. Alessia Filippone, et al. Ann Neurol. 2021 Jul;90(1):4-14. PMC8217102, F2

Protein trafficking routes. Extracellular proteins are targeted (as cargoes; C) to allow their internalization through plasma membrane (PM) invagination. Within the cell, the targeted cargo enters into the early endosome (EE) through membrane receptors, and is further redirected to the proper destination via 3 different routes. (I) The recycling route allows the transport of the cargo protein to the endosome recycling compartment (ERC), and from the ERC to the PM. Rab guanosine triphosphatases, such as Rab11 and Rab35, participate in the recycling. (II) Late endosome (LE) formation initiates cargo protein transport to the lysosome (LYS), where they are degraded by proteases. The process is mediated by the Rab5 to Rab7 switch, and by the endosomal sorting complex required for transport (ESCRT). (III) In the retrograde pathway, the cargo is released from the EE. The retromer and retriever complexes facilitate cargo transport to the Golgi apparatus (GA; trans network), along the cytoskeleton (CSK). GTP = guanosine triphosphate. [Color figure can be viewed at www.annalsofneurology.org]
